Intrahepatic cholestasis
Organism: Homo sapiens
Source: UniProt keyword, keyword

Members (19):
- ABCB11, ABCB4, AKR1D1, AMACR, ATP8B1, CYP7B1, HSD3B7, KIF12, MYO5B, NR1H4, PSKH1, SEMA7A, SLC25A13, SLC51A, TJP2, USP53, VPS33B, VPS50, ZFYVE19